Regulon: MYB4 regulon
Organism: Arabidopsis thaliana
Source: ATRM (Arabidopsis Transcriptional Regulatory Map)
Regulator gene: AT4G38620, myb domain protein 4

Activated targets (1):
- PAL2 (AT3G53260), phenylalanine ammonia-lyase 2: PMID 14675437

Repressed targets (5):
- 4CL1 (AT1G51680), 4-coumarate:CoA ligase 1: PMID 11080161
- 4CL3 (AT1G65060), 4-coumarate:CoA ligase 3: PMID 15584962, 11080161
- C4H (AT2G30490), cinnamate-4-hydroxylase: PMID 17993626, 11826307, 15584962, 11080161, 18678754
- MYB4 (AT4G38620), myb domain protein 4: PMID 17993626
- TT4 (AT5G13930), Chalcone and stilbene synthase family protein: PMID 19604393
